Innate immune evasion strategies of influenza viruses
Innate immune evasion strategies of influenza viruses. Benjamin G Hale, et al. Future Microbiol. ;5:23. PMC2820251, Figure 2

Binding of IFN-α/β to the IFN receptor stimulates the phosphorylation of STAT1 and STAT2. Phosphorylated STAT1 and 2 associate with IRF-9 to form the transcription factor ISGF3, which relocalizes to the nucleus and stimulates the transcription of ISGs whose promoters contain IFN-stimulated response elements. Although IFN stimulates the transcription of more than 300 ISGs, only the antiviral functions of a small percentage have been well characterized. Notable examples of IFN-induced antiviral effectors and their regulation by influenza viruses are indicated. See text for further details.A/NS1: Influenza A virus NS1 protein; B/NS1: Influenza B virus NS1 protein; IFN: Interferon; IRF: IFN regulatory factor; ISG: IFN-stimulated gene; MxA: Myxovirus resistance gene A; NP: Nucleocapsid protein; NS1: Nonstructural protein 1; OAS: 2′-5′ oligoadenylate synthetase; SOCS: Suppressor of cytokine signaling.

Possible Homo sapiens genes, matched automatically to the figure's text: TYK2, JAK1, ISG15, STAT1, STAT2
